Pathway: ADP-L-glycero-beta-D-manno-heptose biosynthesis
Organism: Shigella boydii serotype 4 (strain Sb227)

Class: Nucleotide-sugar biosynthesis

Sub-pathway: ADP-L-glycero-beta-D-manno-heptose from D-glycero-beta-D-manno-heptose 7-phosphate
Step 1 of 4: Bifunctional protein HldE, gene hldE (SBO_2908), UniProt Q31WY3, EC 2.7.1.167, 2.7.7.70
  D-glycero-beta-D-manno-heptose 7-phosphate + ATP = D-glycero-beta-D-manno-heptose 1,7-bisphosphate + ADP + H(+) [RHEA:27473]
  D-glycero-beta-D-manno-heptose 1-phosphate + ATP + H(+) = ADP-D-glycero-beta-D-manno-heptose + diphosphate [RHEA:27465]
  Evidence for the pathway: by sequence model
Step 3 of 4: Bifunctional protein HldE, gene hldE (SBO_2908), UniProt Q31WY3, EC 2.7.1.167, 2.7.7.70
  D-glycero-beta-D-manno-heptose 7-phosphate + ATP = D-glycero-beta-D-manno-heptose 1,7-bisphosphate + ADP + H(+) [RHEA:27473]
  D-glycero-beta-D-manno-heptose 1-phosphate + ATP + H(+) = ADP-D-glycero-beta-D-manno-heptose + diphosphate [RHEA:27465]
  Evidence for the pathway: by sequence model
Step 4 of 4: ADP-L-glycero-D-manno-heptose-6-epimerase, gene hldD (SBO_3624), UniProt Q31V04, EC 5.1.3.20
  ADP-D-glycero-beta-D-manno-heptose = ADP-L-glycero-beta-D-manno-heptose [RHEA:17577]
  Cofactors: NADP(+)
  Function: Catalyzes the interconversion between ADP-D-glycero-beta-D-manno-heptose and ADP-L-glycero-beta-D-manno-heptose via an epimerization at carbon 6 of the heptose.
  Evidence for the pathway: by sequence model
